Myo-inositol degradation into acetyl-CoA in Bacillus anthracis (strain CDC 684 / NRRL 3495)

Class: Polyol metabolism

Sub-pathway: acetyl-CoA from myo-inositol
Step 2 of 7: Inosose dehydratase, gene iolE (BAMEG_2086), UniProt C3LHY0, EC 4.2.1.44
  scyllo-inosose = 3D-3,5/4-trihydroxycyclohexane-1,2-dione + H2O [RHEA:14065]
  Cofactors: glutathione, Co(2+), Mn(2+)
  Evidence for the pathway: by sequence model
Step 3 of 7: 3D-(3,5/4)-trihydroxycyclohexane-1,2-dione hydrolase, gene iolD (BAMEG_2087), UniProt C3LHY1, EC 3.7.1.22
  3D-3,5/4-trihydroxycyclohexane-1,2-dione + H2O = 5-deoxy-D-glucuronate + H(+) [RHEA:25836]
  Cofactors: Mg(2+), thiamine diphosphate
  Evidence for the pathway: by sequence model
Step 5 of 7: 5-dehydro-2-deoxygluconokinase, gene iolC (BAMEG_2090), UniProt C3LHY4, EC 2.7.1.92
  5-dehydro-2-deoxy-D-gluconate + ATP = 6-phospho-5-dehydro-2-deoxy-D-gluconate + ADP + H(+) [RHEA:13497]
  Function: Catalyzes the phosphorylation of 5-dehydro-2-deoxy-D-gluconate (2-deoxy-5-keto-D-gluconate or DKG) to 6-phospho-5-dehydro-2-deoxy-D-gluconate (DKGP).
  Evidence for the pathway: by sequence model
